a (9R)-HPODE-acylceramide (cpd44937) in ModelSEED biochemistry

formula C44H82NO7R2, charge 0; SMILES *[C@@H](O)[C@H](CO)NC(=O)CCCCCCCCCCCCCCCCCCCCCC*OC(=O)CCCCCCC[C@H](/C=C/C=C\CCCCC)OO

MetaCyc 9R-HPODE-Acylceramides

Formed in:
- O2 + an acylceramide <=> a (9R)-HPODE-acylceramide (rxn58089)
Consumed in:
- a (9R)-HPODE-acylceramide <=> an epoxylated acylceramide (rxn59589)